Organism: Homo sapiens
Source: CORUM
Cell line: HEK293T cells
Purification: coimmunoprecipitation
Reference: PMID 19597335

Subunits (4):
- ATG13 (autophagy related 13): Autophagy-related protein 13
- ULK1 (unc-51 like autophagy activating kinase 1): Serine/threonine-protein kinase ULK1
- RB1CC1 (RB1 inducible coiled-coil 1): RB1-inducible coiled-coil protein 1
- ATG101 (autophagy related 101): Autophagy-related protein 101

Complex: ATG101-ATG13-RB1CC1-ULK1 complex
Synonyms: ULK1-ATG13-RB1CC1-ATG101 complex; ULK1-ATG13-FIP200-ATG101 complex; Autophagy initiation complex
Functions: autophagy
